Pathway figure: Ingenuity pathway analysis representation of the most significant pathway in ICH versus CTRL – T cell receptor signaling
Paper: The intracerebral hemorrhage blood transcriptome in humans differs from the ischemic stroke and vascular risk factor control blood transcriptomes. Boryana Stamova, et al. J Cereb Blood Flow Metab. 2019 Sep;39(9):1818-1835. PMC6727143, F3
Possible Homo sapiens genes, matched automatically to the figure's text: CD28, CD4, LCK, CTLA4, TEC, SHB, ITK, GRB2, FYN, CSK, GRP, PTPN7, ELK1

Caption: Ingenuity pathway analysis representation of the most significant pathway in ICH versus CTRL – T cell receptor signaling. Green – down-regulated transcript in ICH as compared to CTRL; Red – up-regulated transcript in ICH as compared to CTRL.
